Organism: Homo sapiens

Regulation collected from pathway and interaction resources:
1. MYC (Myc proto-oncogene protein) inhibits [this gene product] [SPIKE; PMID 17093053]
2. Signalling regulators without a cited paper, each activates [this gene product]: FOXA2, PER2 [Wang]
3. PPARG (Peroxisome proliferator-activated receptor gamma) induces transcription of [this gene product] [ExTRI, GEREDB, NTNU.Curated, RegNetwork, TRED, DoRothEA confidence D; PMID 11150307, 18398502, 20360005, 9832429]
4. SREBF1 (Sterol regulatory element-binding protein 1) induces transcription of [this gene product] [ExTRI, NTNU.Curated; PMID 12205102, 15677507, 16153721, 19082571]
5. SREBF2 (Sterol regulatory element-binding protein 2) induces transcription of [this gene product] [ExTRI, GEREDB, NTNU.Curated; PMID 19082571, 24417972]
6. FOXA1 (Hepatocyte nuclear factor 3-alpha) represses transcription of [this gene product] [ExTRI, NTNU.Curated, PAZAR, DoRothEA confidence D; PMID 23625627]
7. FOXP3 (Forkhead box protein P3) regulates transcription of [this gene product] [HTRIdb; PMID 20554955]
8. PPARGC1B (Peroxisome proliferator-activated receptor gamma coactivator 1-beta) induces transcription of [this gene product] [NTNU.Curated; PMID 19082571]
9. SMAD4 (SMAD family member 4) induces transcription of [this gene product] [TRRUST, DoRothEA confidence D; PMID 21935467]
10. SP1 (Transcription factor Sp1) induces transcription of [this gene product] [ExTRI, NTNU.Curated; PMID 24417972]
11. STAT3 (Signal transducer and activator of transcription 3) represses transcription of [this gene product] [TRRUST, DoRothEA confidence D; PMID 21344490]
12. USF1 (Upstream stimulatory factor 1) induces transcription of [this gene product] [ExTRI, NTNU.Curated; PMID 24417972]
13. hsa-miR-133a-3p targets the mRNA of [this gene product] [miRTarBase; PMID 23988448]
14. hsa-miR-15a-5p targets the mRNA of [this gene product] [miRTarBase; PMID 21146880]
15. Binding partners, no direction known: YWHAB [HPRD, SPIKE; PMID 10785390, 16189514]; YWHAQ [HPRD, SPIKE; PMID 10785390, 16713569]

Intercellular roles and location: intracellular, receptor, transmembrane
NetPath pathways: Ghrelin

Target: UCP2
Identifier: P55851
Protein name: Dicarboxylate carrier SLC25A8